Curated chemical-gene interactions, Comparative Toxicogenomics Database
Organism: Homo sapiens

The compound results in increased expression of mRNA:
- AHR, ATF4, HIF1A, NFE2L2, NFKB1, TP53 (PMID 35641671)
- SERPINE1, TGFB1, THBS1, TNF (PMID 22286157)
- COL1A1, COL3A1, TIMP1 (PMID 37597760)
- INHBA, PTGS2, TF (PMID 12966370)
- PUS7 (PMID 34097952)

The compound results in increased activity of protein:
- MAPK1, MAPK3 (PMID 16882877)
- CASP3 (PMID 17264767)
- CASP8 (PMID 18339423)

The compound results in increased expression of protein:
- INHBA, TF (PMID 12966370)
- CDKN1A (PMID 16882877)
- SERPINE1 (PMID 22286157)

The compound results in decreased expression of mRNA:
- MTF1, STAT2 (PMID 35641671)
- TFPI (PMID 22286157)

The compound affects the expression of mRNA:
- PPARG, STAT1, XBP1 (PMID 35641671)

The compound results in decreased activity of protein:
- CYP1A1 (PMID 33814510)

The compound results in increased phosphorylation of protein:
- H2AX (PMID 18339423)

The compound results in increased cleavage of protein:
- PARP1 (PMID 18339423)

The compound affects the expression of protein:
- SERPINC1 (PMID 15580502)

Interactions in context:
- [Clofarabine co-treated with fludarabine co-treated with the compound] results in increased cleavage of ANP32B protein (PMID 20933509)
- APEX1 protein mutant form results in increased susceptibility to the compound (PMID 19470598)
- the compound inhibits the reaction [Metribolone results in increased activity of AR protein] (PMID 18324785)
- ARHGDIA mRNA affects the reaction [the compound results in increased activity of CASP3 protein] (PMID 17264767)
- ARHGDIA mRNA affects the susceptibility to the compound (PMID 17264767)
- [Clofarabine co-treated with fludarabine co-treated with the compound] results in increased phosphorylation of ATM protein (PMID 20933509)
- [Clofarabine co-treated with fludarabine co-treated with the compound] results in increased cleavage of CASP3 protein (PMID 20933509)
- [Decitabine co-treated with the compound] results in increased activity of CASP3 protein (PMID 19732952)
- [Decitabine co-treated with the compound] results in increased activity of CASP8 protein (PMID 19732952)
- pifithrin inhibits the reaction [[Decitabine co-treated with the compound] results in increased activity of CASP8 protein] (PMID 19732952)
- [Clofarabine co-treated with fludarabine co-treated with the compound] results in increased cleavage of CASP9 protein (PMID 20933509)
- pifithrin inhibits the reaction [[Decitabine co-treated with the compound] results in increased activity of CASP9 protein] (PMID 19732952)
- [Clofarabine co-treated with fludarabine co-treated with the compound] results in increased phosphorylation of CDC25B protein (PMID 20933509)
- [Clofarabine co-treated with fludarabine co-treated with the compound] results in increased expression of CDKN1A protein (PMID 20933509)
- [Clofarabine co-treated with fludarabine co-treated with the compound] results in increased phosphorylation of CHEK1 protein (PMID 20933509)
- [Clofarabine co-treated with fludarabine co-treated with the compound] results in increased phosphorylation of CHEK2 protein (PMID 20933509)
- [GSTM1 protein co-treated with CYP2C9 protein] results in increased susceptibility to [the compound co-treated with Cyclophosphamide] (PMID 28744217)
- GSTA1 gene polymorphism affects the abundance of the compound (PMID 20672371)
- GSTA1 gene polymorphism affects the metabolism of the compound (PMID 21135089, 21215809)
- GSTA1 polymorphism affects the susceptibility to the compound (PMID 21441958)
- GSTA1 protein affects the metabolism of the compound (PMID 10570028, 8886613)
- GSTA1 protein affects the metabolism of [the compound co-treated with Glutathione] (PMID 10437668)
- GSTA1 protein results in decreased susceptibility to the compound (PMID 12429583)
- GSTM1 gene polymorphism affects the abundance of the compound (PMID 20672371)
- GSTM1 gene polymorphism affects the susceptibility to the compound (PMID 15142875, 19584821)
- [GSTM1 gene polymorphism co-treated with GSTT1 gene polymorphism] affects the metabolism of the compound (PMID 21215809)
- GSTM1 protein affects the metabolism of the compound (PMID 8886613)
- GSTP1 gene polymorphism affects the abundance of the compound (PMID 20672371)
- GSTP1 protein affects the metabolism of the compound (PMID 8886613)
- [Clofarabine co-treated with fludarabine co-treated with the compound] results in increased expression of H2AX protein (PMID 20933509)
- bisindolylmaleimide I inhibits the reaction [the compound results in increased expression of INHBA mRNA] (PMID 12966370)
- bisindolylmaleimide I inhibits the reaction [the compound results in increased expression of INHBA protein] (PMID 12966370)
- MGST2 protein results in decreased susceptibility to the compound (PMID 15779864)
- [Clofarabine co-treated with fludarabine co-treated with the compound] results in decreased expression of MYC protein (PMID 20933509)
- NPM1 gene mutant form results in increased susceptibility to [the compound co-treated with Idarubicin] (PMID 20172040)
- [Clofarabine co-treated with fludarabine co-treated with the compound] results in increased cleavage of PARP1 protein (PMID 20933509)
- [Decitabine co-treated with the compound] results in increased cleavage of PARP1 protein (PMID 19732952)
- pifithrin inhibits the reaction [[Decitabine co-treated with the compound] results in increased cleavage of PARP1 protein] (PMID 19732952)
- 4-(5-benzo(1,3)dioxol-5-yl-4-pyridin-2-yl-1H-imidazol-2-yl)benzamide inhibits the reaction [the compound results in increased expression of SERPINE1 mRNA] (PMID 22286157)
- [Clofarabine co-treated with fludarabine co-treated with the compound] results in increased phosphorylation of SMC1A protein (PMID 20933509)
- [Clofarabine co-treated with fludarabine co-treated with the compound] results in increased phosphorylation of SMC3 protein (PMID 20933509)
- 4-(5-benzo(1,3)dioxol-5-yl-4-pyridin-2-yl-1H-imidazol-2-yl)benzamide inhibits the reaction [the compound results in increased expression of TF mRNA] (PMID 22286157)
- pirfenidone inhibits the reaction [the compound results in increased expression of TGFB1 mRNA] (PMID 37597760)
- the compound affects the phosphorylation of and affects the activity of TP53 protein (PMID 16882877)
- [Clofarabine co-treated with fludarabine co-treated with the compound] results in decreased expression of XIAP protein (PMID 20933509)

Effects on cell and tissue processes:
- the compound results in decreased cell population proliferation, in Fibroblasts, Cell Line (PMID 16882877)
- 2-(2-amino-3-methoxyphenyl)-4H-1-benzopyran-4-one inhibits the reaction [the compound results in increased cellular senescence], in Fibroblasts, Cell Line (PMID 16882877)
- the compound results in increased cellular senescence, in Fibroblasts, Cell Line (PMID 16882877)
- [SB 203580 co-treated with 2-(2-amino-3-methoxyphenyl)-4H-1-benzopyran-4-one] inhibits the reaction [the compound results in increased cellular senescence], in Fibroblasts, Cell Line (PMID 16882877)
- SB 203580 inhibits the reaction [the compound results in increased cellular senescence], in Fibroblasts, Cell Line (PMID 16882877)
- the compound affects DNA catabolic process, in Fibroblasts, Cell Line (PMID 16882877)
- the compound results in increased negative regulation of cell growth, in Spleen, Cell Line (PMID 37597760)
- pirfenidone inhibits the reaction [the compound results in increased negative regulation of cell growth], in Spleen, Cell Line (PMID 37597760)
- the compound results in increased positive regulation of cytolysis, in Dendritic Cells (PMID 34097952)
- the compound results in decreased spermatogenesis (PMID 1058559)

Compound: Busulfan (MeSH D002066)
